Organism: Moorella thermoacetica (strain ATCC 39073 / JCM 9320)

Sub-pathway: 5-aminolevulinate from L-glutamyl-tRNA(Glu)
Step 1 of 2: Glutamyl-tRNA reductase, gene hemA (Moth_1250), UniProt Q2RJ25, EC 1.2.1.70
  (S)-4-amino-5-oxopentanoate + tRNA(Glu) + NADP(+) = L-glutamyl-tRNA(Glu) + NADPH + H(+) [RHEA:12344]
  Evidence for the pathway: by sequence model
Step 2 of 2: Glutamate-1-semialdehyde 2,1-aminomutase, gene hemL (Moth_1244), UniProt Q2RJ31, EC 5.4.3.8
  (S)-4-amino-5-oxopentanoate = 5-aminolevulinate [RHEA:14265]
  Cofactors: pyridoxal 5'-phosphate
  Location: Cytoplasm
  Evidence for the pathway: by sequence model

Sub-pathway: coproporphyrinogen-III from 5-aminolevulinate
Step 2 of 4: Porphobilinogen deaminase, gene hemC (Moth_1249), UniProt Q2RJ26, EC 2.5.1.61
  4 porphobilinogen + H2O = hydroxymethylbilane + 4 NH4(+) [RHEA:13185]
  Cofactors: dipyrromethane
  Function: Tetrapolymerization of the monopyrrole PBG into the hydroxymethylbilane pre-uroporphyrinogen in several discrete steps.
  Evidence for the pathway: by sequence model

Pathway: protoporphyrin-IX biosynthesis (porphyrin-containing compound metabolism) in Moorella thermoacetica (strain ATCC 39073 / JCM 9320).
